MNXR155210: Ethanolamine phospho transferase(C20:4,C20:4)

Reaction: Diacylglycerol(plasmodium,C20:4,C20:4) + CDP-ethanolamine = Phosphatidyl ethanolamine(plasmodium,C20:4,C20:4) + CMP
Not balanced or not checked.
Compounds:
- Diacylglycerol(plasmodium,C20:4,C20:4) (MNXM1092787; biggM:dag_pf_20_4_20_4)
- CDP-ethanolamine (MNXM1103456; chebi:57876), C11H19N4O11P2, charge -1, SMILES NC1=NC(=O)N([C@@H]2O[C@H](COP(=O)([O-])OP(=O)([O-])OCC[NH3+])[C@@H](O)[C@H]2O)C=C1
- Phosphatidyl ethanolamine(plasmodium,C20:4,C20:4) (MNXM1093928; biggM:pe_pf_20_4_20_4)
- CMP (MNXM1103302; chebi:60377), C9H12N3O8P, charge -2, SMILES NC1=NC(=O)N([C@@H]2O[C@H](COP(=O)([O-])[O-])[C@@H](O)[C@H]2O)C=C1

The same reaction in each source database:
- BiGG CEPTE_20_4_20_5 (Ethanolamine phospho transferase(C20:4,C20:4)): CMP C9H12N3O8P + H+ + Phosphatidyl ethanolamine(plasmodium,C20:4,C20:4) = CDPethanolamine C11H19N4O11P2 + Diacylglycerol(plasmodium,C20:4,C20:4)
